Curated chemical-gene interactions, Comparative Toxicogenomics Database
Organism: Musca domestica

Interactions in context:
- PARA gene mutant form results in decreased susceptibility to the compound (PMID 29183579)

Compound: bioresmethrin (MeSH C002842)
